ascorbate recycling (cytosolic)

Source: MetaCyc pathway diagram

Identifier: PWY-6370

Processes:
1. H+ + NADPH + 2 monodehydroascorbate radical => 2 L-ascorbate + NADP+ + H+
   catalysed by: monodehydroascorbate reductase [cytoplasm] (needs or is activated by FAD [cytoplasm]) (inhibited by dicoumarol [cytoplasm]); NADPH thioredoxin reductase (needs or is activated by L-selenocysteine) (inhibited by aurothioglucose); monodehydroascorbate reductase (inhibited by 5,5'-dithio-bis-2-nitrobenzoate, p-chloromercuribenzoate)
2. NADH + 2 monodehydroascorbate radical => H+ + 2 L-ascorbate + NAD+
   catalysed by: NADH-monodehydroascorbate reductase
3. A + 2 L-ascorbate + 2 H+ => A(H2) + 2 monodehydroascorbate radical
4. 2 monodehydroascorbate radical => L-ascorbate + L-dehydro-ascorbate + H+
5. L-dehydro-ascorbate + 2 glutathione => H+ + GSSG + L-ascorbate
   catalysed by: dehydroascorbate reductase [chloroplast] (inhibited by (indol-3-yl)acetate [chloroplast]); glutathione transferase, Ω class; PDI; TTASE; dehydroascorbate reductase (inhibited by (indol-3-yl)acetate)
6. L-dehydro-ascorbate + NADPH => L-ascorbate + NADP+
   catalysed by: NADPH thioredoxin reductase (inhibited by aurothioglucose); 3α-hydroxysteroid dehydrogenase (A-specific)
